Reaction catalysed:
- (S)-2,3-epoxysqualene = achilleol B
Rhea reactions: (S)-2,3-epoxysqualene = achilleol B (RHEA:31855)

Swiss-Prot proteins (1 in 1 organisms):
- Oryza sativa subsp. japonica (Rice): Os11g0285000 (Q2R712)

This is EC 5.4.99.48, achilleol B synthase.
Class: Isomerases (EC 5.-.-.-) > Intramolecular transferases (EC 5.4.-.-) > Transferring other groups (EC 5.4.99.-)
Comments:
- Achilleol B is probably formed by cleavage of the 8-14 and 9-10 bonds of (3S)-2,3-epoxy-2,3-dihydrosqualene as part of the cyclization reaction, after formation of the oleanane skeleton.
